Regulator: STAT3 (signal transducer and activator of transcription 3) (part 1 of 5)
Species: Homo sapiens
Database: CollecTRI2
Regulator class: DNA-binding transcription factor
Content: signed links from curated resources and from text mining of abstracts (ExTRI2); counts in brackets are statements of an increase or a decrease

Activated targets (1177):
- A2M: ExTRI2, TRRUST, TFactS, NTNU Curated, DoRothEA_A (28 up, 1 down); PMID 11466367, 16959875, 11438543, 8964411, 9722518, 11319221, 7509445, 17487688 and 21 more
- ABCA1: ExTRI2, TRRUST (8 up, 1 down); PMID 19783654, 32785591, 25194807, 23430591, 34445501, 29738371, 16336952
- ABCA3: ExTRI2, GEREDB (6 up, 0 down); PMID 18096869
- ABCB1: ExTRI2, NTNU Curated (34 up, 4 down); PMID 21677772, 23911788, 35281907, 29072615, 26324318, 29293118, 29670920, 34370268 and 14 more
- ABCB6: ExTRI2 (2 up, 0 down); PMID 23857432, 29036915
- ABCC1: ExTRI2 (3 up, 1 down); PMID 29072615, 23051672
- ABCC2: ExTRI2; PMID 29036915, 30221675, 34079330
- ABCC6: ExTRI2; PMID 29036915
- ABCC8: ExTRI2; PMID 15194489
- ABCG8 (ATP binding cassette subfamily G member 8): ExTRI2; PMID 36848082
- ABHD11: ExTRI2 (3 up, 0 down); PMID 31568657, 30657221
- ACE2: ExTRI2 (5 up, 0 down); PMID 32949179, 35468992, 32611670, 35733865, 37608279
- ACKR1: ExTRI2; PMID 28214673
- ACKR3: ExTRI2 (2 up, 0 down); PMID 29059160, 31611940
- ACOD1: ExTRI2; PMID 37257722
- ACOX2: ExTRI2; PMID 18369093
- ACP5: ExTRI2 (2 up, 0 down); PMID 35690777
- ACSL5: ExTRI2; PMID 24695736
- ACTA1 (actin alpha 1, skeletal muscle): ExTRI2 (13 up, 3 down); PMID 32123858, 31112061, 25231991, 23192865, 32488650, 31181334, 22322297, 23668543 and 6 more
- ACTA2: ExTRI2 (4 up, 1 down); PMID 30935693, 36277748, 22169004, 35377371, 23816536
- ACTG2: ExTRI2, GEREDB (3 up, 0 down); PMID 19640900, 17189973, 27406600
- ADAMTS13: NTNU Curated; PMID 22865915
- ADAMTS4: ExTRI2, GEREDB; PMID 17208315, 22324945
- ADAMTS5: ExTRI2; PMID 22324945
- ADAR: ExTRI2; PMID 31413087
- ADGRE5: ExTRI2; PMID 30622051
- ADM: ExTRI2, Pavlidis2021 (7 up, 0 down); PMID 25246098, 35236823, 16081048, 29871794, 24889936, 31912690, 24853489
- AEBP1: ExTRI2; PMID 29553485
- AFP: ExTRI2; PMID 31086462
- AGER: ExTRI2; PMID 28465704, 37594118
- AGR2: ExTRI2; PMID 35600368
- AGT: ExTRI2, NTNU Curated (23 up, 2 down); PMID 16285960, 16949687, 10856262, 11923478, 23844114, 19583994, 9576927, 22302831 and 5 more
- AHR: ExTRI2, TFactS (4 up, 1 down); PMID 16293640, 24127753, 29238104, 32208988, 32901017, 31748929
- AHSG: ExTRI2; PMID 14576184
- AHSP: ExTRI2 (2 up, 0 down); PMID 24740453
- AICDA: ExTRI2 (2 up, 0 down); PMID 21985363, 31450182, 31026806
- AIM2: ExTRI2 (4 up, 0 down); PMID 34908862, 34489308, 37499961
- AK4: ExTRI2 (2 up, 0 down); PMID 33361582
- AKAP12: ExTRI2, TRRUST, NTNU Curated (3 up, 0 down); PMID 22584896
- AKT1: ExTRI2, TRRUST, GEREDB, NTNU Curated (36 up, 3 down); PMID 16007214, 20589831, 16174774, 19911006, 23426872, 18441519, 31612866, 27825082 and 28 more
- AKT2: ExTRI2; PMID 29435076, 32909215, 18369093
- ALB: ExTRI2; PMID 12032149
- ALCAM: ExTRI2; PMID 24740813
- ALDH1A1: ExTRI2 (5 up, 0 down); PMID 30013043, 25192910, 24652403
- ALDH1A2: ExTRI2; PMID 26770182
- ALDH1A3: ExTRI2 (2 up, 0 down); PMID 35598658, 25868979, 34440089
- ALDOC: ExTRI2; PMID 26683444
- ALOX15 (arachidonate 15-lipoxygenase): ExTRI2 (5 up, 0 down); PMID 12748293, 16951338, 14757756, 23124025
- ALOX5 (arachidonate 5-lipoxygenase): ExTRI2; PMID 37965796
- ALPP: ExTRI2 (2 up, 1 down); PMID 27209607, 25735629, 22802946
- ANGPT2: ExTRI2 (8 up, 0 down); PMID 25779598, 29298775, 35884919, 32165192, 36578083
- ANGPTL4: ExTRI2 (3 up, 1 down); PMID 25660016, 25955030, 35042959, 34242820
- ANGPTL6: ExTRI2; PMID 33810547
- ANGPTL8: ExTRI2; PMID 36529524
- ANO1: ExTRI2 (3 up, 0 down); PMID 32071789, 31042586
- ANO5: ExTRI2; PMID 28902351
- ANXA1: ExTRI2, Pavlidis2021 (3 up, 0 down); PMID 23295773, 25362540, 35626741, 35339875
- ANXA2: ExTRI2 (2 up, 0 down); PMID 36324154
- APC: ExTRI2; PMID 19718269
- APCS: ExTRI2, GEREDB (3 up, 0 down); PMID 10880233
- APEX1: ExTRI2, GEREDB (5 up, 0 down); PMID 14523036, 24657799, 24385009, 29991802
- APLN: ExTRI2, NTNU Curated (5 up, 0 down); PMID 18818315, 29247827
- APOA4: ExTRI2, GEREDB (2 up, 0 down); PMID 17363460
- APOBEC3B: ExTRI2; PMID 28646470
- APOBEC3G: ExTRI2 (2 up, 0 down); PMID 27003258
- APOL1 (apolipoprotein L1): ExTRI2 (2 up, 0 down); PMID 36208271
- APOL4: ExTRI2; PMID 36208271
- APP: ExTRI2, GEREDB; PMID 19289507, 24985096, 34688463
- AR: ExTRI2, TRRUST, GEREDB, NTNU Curated (14 up, 0 down); PMID 23906537, 17374439, 12111703, 28678591, 36982155, 23226098, 12763015, 30254184 and 3 more
- AREG: ExTRI2; PMID 36113570
- ARG1: ExTRI2, NTNU Curated (16 up, 1 down); PMID 23454751, 24500984, 32985300, 34162546, 22081431, 25967142, 21413004, 32788238 and 12 more
- ARG2: ExTRI2 (3 up, 0 down); PMID 22521289, 37028770
- ARHGEF7: ExTRI2; PMID 19861492
- ARID5A: ExTRI2, NTNU Curated (2 up, 0 down); PMID 24782182
- ASAH2: ExTRI2; PMID 36630483
- ASMT: ExTRI2 (2 up, 0 down); PMID 37990784
- ATF3: ExTRI2; PMID 20410127
- ATF4: ExTRI2 (2 up, 0 down); PMID 22660795, 34488550
- ATF6: ExTRI2 (5 up, 4 down); PMID 34744770, 32080166, 33599179, 37209959, 37627629, 31597912, 32714202, 30426460
- ATG5: ExTRI2 (2 up, 0 down); PMID 33824475, 29143976
- ATG7: ExTRI2 (3 up, 0 down); PMID 35690866, 25747354, 35461309
- ATOH1: ExTRI2 (2 up, 0 down); PMID 22786753
- ATP2A2: ExTRI2 (2 up, 0 down); PMID 17911393, 25731682
- ATP6AP2: ExTRI2; PMID 24601883
- ATXN1: ExTRI2 (3 up, 0 down); PMID 21868636
- AXL: ExTRI2 (2 up, 0 down); PMID 35740998, 32450253
- BACE1 (beta-secretase 1): ExTRI2, NTNU Curated (6 up, 1 down); PMID 18341989, 33096140, 23968646, 26010758, 34688463, 27977755, 37552127, 29143445 and 1 more
- BAG1: ExTRI2; PMID 27864909
- BATF: ExTRI2, GEREDB, NTNU Curated (7 up, 0 down); PMID 12444555, 21296860, 22385964
- BATF2: ExTRI2 (2 up, 1 down); PMID 31174572, 35246006, 26221484
- BCAT1: ExTRI2 (2 up, 0 down); PMID 34329662
- BCL2: ExTRI2, TRRUST, TFactS, GEREDB, NTNU Curated, DoRothEA_A (194 up, 25 down); PMID 15184887, 15805299, 18839277, 19926637, 21435102, 22504301, 22313388, 18320073 and 339 more
- BCL2A1: ExTRI2; PMID 33557010
- BCL2L1 (BCL2 like 1): ExTRI2, TRRUST, TFactS, NTNU Curated, DoRothEA_A (173 up, 12 down); PMID 11369651, 15184887, 15805299, 16651438, 17880940, 20069389, 21435102, 20067773 and 285 more
- BCL2L10: ExTRI2 (2 up, 0 down); PMID 33396645
- BCL2L2: ExTRI2 (2 up, 0 down); PMID 33557010, 22824797
- BCL3: ExTRI2, TFactS, NTNU Curated (17 up, 1 down); PMID 16293640, 16732314, 31026806, 26138292, 22580608, 18367518, 18550525, 26219963 and 10 more
- BCL6: ExTRI2, TRRUST, GEREDB, NTNU Curated, DoRothEA_A (14 up, 3 down); PMID 20228272, 23716595, 28848064, 26188063, 36099917, 16702165, 32720470, 22118527 and 8 more
- BCR: ExTRI2; PMID 25865765
- BDNF: ExTRI2 (10 up, 1 down); PMID 27381726, 32989251, 30171910, 36315369, 28603428, 37446365, 28320842, 31827434 and 3 more
- BEX2 (brain expressed X-linked 2): ExTRI2; PMID 26296882
- BGLAP: ExTRI2 (2 up, 0 down); PMID 31943455, 33047939
- BGN: ExTRI2; PMID 36632455
- BIRC2: ExTRI2 (4 up, 0 down); PMID 19564891, 17524392, 18386790
- BIRC3: ExTRI2, TFactS, DoRothEA_A (10 up, 0 down); PMID 16048438, 26888114, 30718461, 25130169, 27324722, 12393423, 21816954, 15845643 and 2 more
- BIRC5: ExTRI2, HTRI, TRRUST, TFactS, SIGNOR, NTNU Curated, DoRothEA_A (40 up, 4 down); PMID 16397018, 17533050, 15184887, 16651438, 17880940, 19284568, 19880237, 15469392 and 50 more
- BIRC6: ExTRI2; PMID 25138702
- BIRC7: ExTRI2 (2 up, 0 down); PMID 32359099, 23110625
- BMI1: ExTRI2 (5 up, 2 down); PMID 27576197, 26866938, 26824417, 21637293, 26376676, 25270258, 32471313, 29203393
- BMP1: ExTRI2; PMID 36565997
- BMP15: ExTRI2 (2 up, 0 down); PMID 27050391
- BMP2: ExTRI2 (3 up, 1 down); PMID 27209607, 26636769, 17452461
- BRINP3: ExTRI2; PMID 36565997
- BSG: ExTRI2 (4 up, 0 down); PMID 26175943, 20113836, 28272440
- C16orf82: ExTRI2; PMID 22696253
- C3: ExTRI2; PMID 23460527
- C3AR1: ExTRI2; PMID 34069842
- C4BPB: ExTRI2, GEREDB (3 up, 0 down); PMID 18752574
- C5: ExTRI2; PMID 30765465
- C5AR1: ExTRI2 (2 up, 0 down); PMID 15944400
- CA9: ExTRI2; PMID 32823915, 18974155, 22484976
- CAMK2G: ExTRI2 (3 up, 0 down); PMID 31316179, 31617427
- CAMP: ExTRI2 (9 up, 0 down); PMID 27633343, 30845777, 33509002, 38053996, 35716036
- CARTPT: ExTRI2 (2 up, 0 down); PMID 16876574, 22936273
- CASC11: ExTRI2 (2 up, 0 down); PMID 30503497
- CASC9: ExTRI2 (6 up, 0 down); PMID 30270508, 32982303, 35860965
- CASP1: ExTRI2; PMID 30277836
- CASP9: ExTRI2 (5 up, 2 down); PMID 31928997, 29245928, 31250048, 34396444, 27029485
- CASR: ExTRI2; PMID 33259138
- CAT: ExTRI2 (2 up, 0 down); PMID 28861175
- CAV1: ExTRI2, NTNU Curated, Pavlidis2021 (7 up, 11 down); PMID 21622714, 29458077, 32393833, 30986357, 37262304, 30830585, 37336147, 27307601 and 2 more
- CBR1: ExTRI2; PMID 14749354
- CCDC66: ExTRI2; PMID 32151944
- CCDC88A: ExTRI2, NTNU Curated (5 up, 0 down); PMID 23066027, 26163263, 27998773
- CCL1: ExTRI2, GEREDB (2 up, 0 down); PMID 18981157
- CCL11: ExTRI2, TRRUST, CytReg, NTNU Curated (25 up, 0 down); PMID 19265112, 20169197, 15753898, 29911210, 12496442
- CCL15: ExTRI2; PMID 23690481
- CCL16 (C-C motif chemokine ligand 16): ExTRI2 (2 up, 0 down); PMID 33500726
- CCL2: ExTRI2, TRRUST, TFactS, GOA, CytReg, GEREDB, NTNU Curated, DoRothEA_A (64 up, 2 down); PMID 24429361, 12488502, 20493732, 19404962, 19736311, 19741199, 17710228, 28065589 and 50 more
- CCL20: ExTRI2, CytReg, NTNU Curated (11 up, 1 down); PMID 22319003, 30044012, 24824519, 26789110, 24627531, 19050256, 35487087, 27797409 and 3 more
- CCL24: ExTRI2; PMID 32051393
- CCL26: ExTRI2 (2 up, 0 down); PMID 35172835, 35799778
- CCL3: ExTRI2 (4 up, 0 down); PMID 23184935, 26012743, 33782423, 16628196
- CCL4: ExTRI2 (4 up, 1 down); PMID 34915482, 24674241, 33782423
- CCL5: ExTRI2, CytReg, GEREDB (23 up, 6 down); PMID 17510282, 20038813, 34520294, 28982723, 25231320, 25280942, 28378571, 35418466 and 14 more
- CCL7: ExTRI2; PMID 37886538
- CCL8 (C-C motif chemokine ligand 8): ExTRI2, GEREDB (4 up, 0 down); PMID 18981157, 21624767, 30542122
- CCN2: ExTRI2, TRRUST (22 up, 7 down); PMID 21245987, 27481368, 31922209, 23108098, 25740948, 22814105, 24005672, 35885009 and 10 more
- CCNA1: ExTRI2; PMID 32194697
- CCNA2: ExTRI2 (4 up, 1 down); PMID 29456111, 29807795, 25841994, 26212545, 28666623, 32201212, 31943454, 33164240 and 2 more
- CCNB1: ExTRI2 (7 up, 0 down); PMID 30726872, 33122847, 34355433, 29029413, 32422890, 22642751, 29630659, 28497372
- CCNC: ExTRI2; PMID 22006329
- CCND1: ExTRI2, TRRUST, TFactS, GOA, SIGNOR, NTNU Curated, DoRothEA_A (271 up, 20 down); PMID 16651438, 19880237, 19926637, 21435102, 22218594, 22313388, 12147685, 15469392 and 391 more
- CCND2: ExTRI2, TRRUST, NTNU Curated, DoRothEA_A (5 up, 1 down); PMID 12147685, 24287565, 26814430, 37577590, 25594014, 31511084, 21164517, 24086526 and 7 more
- CCND3: ExTRI2, TRRUST, GEREDB, DoRothEA_A (4 up, 2 down); PMID 15184887, 16084951, 18310224, 16825495, 30154893, 18521064, 10918073, 16939498 and 4 more
- CCNE1: ExTRI2, GEREDB, NTNU Curated (4 up, 0 down); PMID 19010822, 19049964, 22583478, 35155249, 28497372
- CCNL2: ExTRI2; PMID 27769779
- CCR1: ExTRI2 (3 up, 0 down); PMID 29212252, 33112058
- CCR5: ExTRI2, GEREDB (2 up, 1 down); PMID 12913253, 32788238, 32024640
- CCR6: ExTRI2 (2 up, 0 down); PMID 24511136, 26466322
- CD109: ExTRI2 (2 up, 0 down); PMID 38161417
- CD14: ExTRI2 (3 up, 0 down); PMID 16456013, 22768838, 34457118
- CD163: ExTRI2 (4 up, 0 down); PMID 29152078, 36612128, 25198511, 34922904, 36857852
- CD1D (CD1d molecule): ExTRI2; PMID 24717441
- CD209: ExTRI2 (2 up, 0 down); PMID 21239715, 32850477
- CD24: ExTRI2 (5 up, 0 down); PMID 29905375, 30899437, 37897947, 26867566, 22480875
- CD274: ExTRI2, HTRI, SIGNOR, NTNU Curated, DoRothEA_A (303 up, 38 down); PMID 19088198, 27141364, 21268011, 32401358, 33054597, 7418810, 31938049, 37113720 and 234 more
- CD276: ExTRI2; PMID 33945871
- CD40: ExTRI2 (3 up, 0 down); PMID 25341924, 34103524, 19220210
- CD44: ExTRI2 (12 up, 0 down); PMID 25269647, 27512943, 28949390, 31315262, 29894692, 33396024, 31511651, 32066880 and 8 more
- CD46: ExTRI2, TRRUST, SIGNOR, NTNU Curated (13 up, 1 down); PMID 17699108, 21624767, 36446233, 23391762
- CD47 (CD47 molecule): ExTRI2 (7 up, 1 down); PMID 35665592, 37146936, 37681453, 31646099, 21685938, 35397421
- CD5: ExTRI2; PMID 27096320
- CD59: ExTRI2; PMID 31685825
- CD69: ExTRI2; PMID 30217447
- CD79A: ExTRI2; PMID 21985363
- CD9: ExTRI2, GEREDB (2 up, 0 down); PMID 11950938
- CDA: ExTRI2; PMID 34031055
- CDC25A: ExTRI2, NTNU Curated (11 up, 2 down); PMID 15677471, 32127943, 17283176, 23531921, 9822610, 30726872, 28134252, 22072620
- CDC42: ExTRI2; PMID 29853638
- CDC6: ExTRI2 (3 up, 0 down); PMID 30894513
- CDH2: ExTRI2, GEREDB (17 up, 1 down); PMID 19088723, 24396070, 25653024, 24386409, 22205702, 36631635, 36346541, 35079373 and 11 more
- CDH5: ExTRI2 (3 up, 0 down); PMID 28918059, 23029422, 29329462
- CDK2: ExTRI2; PMID 23828071, 32422890, 17574577
- CDK4: ExTRI2, TRRUST, DoRothEA_A (11 up, 0 down); PMID 22218594, 30553869, 27668411, 23828071, 22754353, 23800091, 30810974, 25394909 and 4 more
- CDK6: ExTRI2 (3 up, 0 down); PMID 26823495, 32911343, 23639230, 26607072, 26202061
- CDKN1A: ExTRI2, TRRUST, TFactS, NTNU Curated, DoRothEA_A (56 up, 25 down); PMID 10023678, 15286705, 16923815, 18320073, 20654581, 11114718, 19329556, 19372587 and 61 more
- CDKN1B: ExTRI2, TRRUST, NTNU Curated (11 up, 4 down); PMID 18320073, 10918585, 11920194, 21730069, 19364496, 18941537, 19258414, 20196786 and 4 more
- CDKN1C: ExTRI2; PMID 34252535
- CDKN2D: ExTRI2, TFactS, NTNU Curated (11 up, 0 down); PMID 10779764, 11306517, 9325164, 15894583
- CDS2 (CDP-diacylglycerol synthase 2): ExTRI2; PMID 18369093
- CDX2: ExTRI2, NTNU Curated (2 up, 2 down); PMID 24953186, 29113265, 25238758
- CEACAM1: ExTRI2; PMID 26646010
- CEACAM3: ExTRI2; PMID 31734267
- CEBPA: ExTRI2, GEREDB (6 up, 0 down); PMID 15664994, 10486586, 36378535, 19259613, 33323974, 15265859
- CEBPB: ExTRI2, TFactS, GEREDB, NTNU Curated (10 up, 3 down); PMID 16293640, 16014896, 11114305, 20581311, 34101546, 21268070, 20015877, 31315045 and 7 more
- CEBPD: ExTRI2, TFactS, SIGNOR, NTNU Curated (37 up, 1 down); PMID 16293640, 25787076, 24011072, 10867011, 15389878, 15486993, 15930175, 9163525 and 15 more
- CELF4: ExTRI2; PMID 25594045
- CEP55: ExTRI2; PMID 30096813
- CFB: ExTRI2, TRRUST, DoRothEA_A (2 up, 0 down); PMID 22169226
- CFLAR (CASP8 and FADD like apoptosis regulator): ExTRI2, TRRUST (7 up, 2 down); PMID 18222423, 14523036, 19723038, 27418138, 25813020, 24503538, 18454317, 25524636 and 2 more
- CHAF1A (chromatin assembly factor 1 subunit A): ExTRI2; PMID 31413087
- CHAT (choline O-acetyltransferase): ExTRI2, GEREDB (4 up, 0 down); PMID 17928813, 18813209, 25500624
- CHGA: ExTRI2; PMID 37935328
- CHI3L1: ExTRI2, TRRUST, TFactS, NTNU Curated, DoRothEA_A (17 up, 1 down); PMID 21953450, 16293640, 38039967, 25681350, 34329662, 8351176, 34153644, 22081431 and 4 more
- CHIA: ExTRI2 (2 up, 0 down); PMID 29445144, 22081431
- CHUK (component of inhibitor of nuclear factor kappa B kinase complex): ExTRI2 (2 up, 0 down); PMID 33396715
- CIRBP (cold inducible RNA binding protein): ExTRI2; PMID 29981150
- CISH: ExTRI2, TRRUST, DoRothEA_A (8 up, 0 down); PMID 14630083, 12438448, 17001312, 34944666, 12519742, 11115404, 20357037
- CITED2: ExTRI2; PMID 9811838
- CITED4: ExTRI2; PMID 28092674
- CLCN3 (Cl-/H+ antiporter 3): TFactS; PMID 16293640
- CLDN17: ExTRI2; PMID 30219077
- CLDN2: ExTRI2 (3 up, 0 down); PMID 34194568, 28608828, 37393618
- CLDN3: ExTRI2; PMID 32945502
- CLDN4: ExTRI2; PMID 33975030, 29031421
- CLU: ExTRI2, NTNU Curated (2 up, 0 down); PMID 24491388, 28469272
- CNTF: ExTRI2 (2 up, 0 down); PMID 23693126
- COL1A1: ExTRI2 (5 up, 0 down); PMID 30935693, 25740948, 33200478, 37563850, 32765690, 35922702, 34496957, 37347649
- COL1A2: ExTRI2 (2 up, 0 down); PMID 23303450, 32765690, 37563850
- COL3A1: ExTRI2; PMID 35922702
- COPS5: ExTRI2, TRRUST, NTNU Curated, Pavlidis2021, DoRothEA_A (20 up, 0 down); PMID 21689417, 27524414, 29113268, 37526438, 35971127, 31802034, 31930655
- COPS8: ExTRI2; PMID 31802034
- CORT: ExTRI2; PMID 23218517
- CPT1A: ExTRI2 (2 up, 0 down); PMID 34976224
- CPT1B: ExTRI2 (3 up, 1 down); PMID 29249690, 36402030, 27941940
- CREB1: ExTRI2 (2 up, 2 down); PMID 36775421, 35562411, 37573301
- CRH: ExTRI2; PMID 25771405
- CRK: ExTRI2; PMID 30134804
- CRP: ExTRI2, HTRI, TRRUST, NTNU Curated, DoRothEA_A (47 up, 0 down); PMID 18684932, 12667216, 20978825, 23361365, 18292576, 10880233, 16116232, 8621622 and 15 more
- CRX: ExTRI2 (2 up, 2 down); PMID 15207851, 17198696
- CS: ExTRI2 (2 up, 0 down); PMID 28467904, 21731759
- CSF1: ExTRI2; PMID 35064336
- CSF1R: ExTRI2; PMID 33819288, 37539077
- CSF2: ExTRI2 (6 up, 1 down); PMID 28898718, 26279438, 31924651, 23688618, 27555590, 24944195
- CSF2RA: ExTRI2 (2 up, 0 down); PMID 24836891
- CSF3R: ExTRI2 (4 up, 0 down); PMID 25908586, 15664994, 9864141, 28656207
- CSK: ExTRI2; PMID 12244095
- CSRP1: TRRUST, TFactS, DoRothEA_A (2 up, 0 down); PMID 8621622, 18292576
- CTF1: ExTRI2; PMID 10618415
- CTH: ExTRI2 (2 up, 0 down); PMID 29029463, 34462267
- CTNNB1: ExTRI2, HTRI, NTNU Curated, Pavlidis2021 (20 up, 4 down); PMID 20830236, 25348333, 26904939, 27871173, 16540637, 32119183, 30373171, 25869100 and 4 more
- CTSB: ExTRI2; PMID 25951043, 30031610
- CTTN: ExTRI2, NTNU Curated; PMID 19684620, 34717033, 37443302
- CUX1 (cut like homeobox 1): ExTRI2; PMID 24019958
- CX3CL1: ExTRI2, CytReg (11 up, 0 down); PMID 25040843, 33456354, 29313211, 24098399, 31001953, 23086480
- CX3CR1: ExTRI2; PMID 30776726, 23086480
- CXCL1: ExTRI2 (5 up, 2 down); PMID 36726829, 33769466, 26279438, 35280694, 22197944, 37443111, 31822346
- CXCL10: ExTRI2, GEREDB (23 up, 9 down); PMID 19616927, 28065589, 24098399, 35841281, 22479586, 22030398, 16571725, 32238474 and 22 more
- CXCL11: ExTRI2, CytReg, NTNU Curated (10 up, 1 down); PMID 17202361, 34859389, 33523948
- CXCL12: ExTRI2, CytReg (21 up, 0 down); PMID 25453873, 28072604, 29166835, 22360948, 25231991, 31814061, 31751616, 31914631 and 6 more
- CXCL13: ExTRI2 (2 up, 0 down); PMID 37158939, 28355561
- CXCL16: ExTRI2; PMID 34487815
- CXCL2: ExTRI2, NTNU Curated (4 up, 0 down); PMID 23024284, 35280694
- CXCL3: ExTRI2 (6 up, 3 down); PMID 34262465, 35841281, 29228558, 36647589, 31726046, 35380652, 32230838, 35280694 and 5 more
- CXCL5: ExTRI2 (2 up, 0 down); PMID 33526570, 29202471
- CXCL6 (C-X-C motif chemokine ligand 6): ExTRI2 (2 up, 0 down); PMID 25692402, 24098399
- CXCL8: ExTRI2, TRRUST, GOA, CytReg, NTNU Curated (67 up, 12 down); PMID 17726017, 31886314, 18524891, 19758315, 15143062, 16871430, 26473156, 28962320 and 44 more
- CXCR2 (C-X-C motif chemokine receptor 2): ExTRI2, GEREDB, NTNU Curated (5 up, 0 down); PMID 20185584, 23024284, 31885605, 28481874, 36618429
- CXCR4: ExTRI2 (10 up, 1 down); PMID 31885605, 28863947, 35154425, 31752959, 35853880, 21447649, 28295507, 29393468 and 6 more
- CXCR5: ExTRI2; PMID 37888952
- CYB561D2: ExTRI2; PMID 34372858
- CYBB: ExTRI2, GEREDB (2 up, 0 down); PMID 19380816, 31616516, 30225551
- CYLD: ExTRI2; PMID 38001512
- CYP17A1: ExTRI2 (2 up, 0 down); PMID 30214592
- CYP19A1: ExTRI2, TRRUST, NTNU Curated, DoRothEA_A (2 up, 1 down); PMID 15072557, 36202220, 12734209, 29615477
- CYP1A1: ExTRI2 (2 up, 0 down); PMID 29238104
- CYP1B1: ExTRI2 (2 up, 0 down); PMID 25333344, 24657910
- CYP2E1 (cytochrome P450 family 2 subfamily E member 1): ExTRI2 (2 up, 0 down); PMID 25333344, 29362861
- CYP4F2: ExTRI2; PMID 17418803
- DANCR: ExTRI2 (3 up, 0 down); PMID 32103983, 30849642
- DAPK3: ExTRI2; PMID 16219639
- DAXX: ExTRI2 (2 up, 0 down); PMID 31615977
- DDA1: ExTRI2; PMID 36891981
- DDAH1: ExTRI2, NTNU Curated (2 up, 0 down); PMID 20603107, 23284999, 26091577
- DDAH2: ExTRI2 (3 up, 0 down); PMID 23284999, 20603107
- DDR1: ExTRI2; PMID 32716315
- DEFB103B: ExTRI2 (6 up, 0 down); PMID 22137028, 19734018, 23499548, 25312644, 15308104
- DEFB4A: ExTRI2 (10 up, 1 down); PMID 35065132, 22137028, 25510212, 23499548, 25312644, 18556347, 18389480
- DEFB4B: ExTRI2; PMID 27498343, 15308104
- DHCR24 (24-dehydrocholesterol reductase): ExTRI2; PMID 28112250
- DHFR: ExTRI2; PMID 36837770
- DHODH: ExTRI2 (2 up, 0 down); PMID 31551419
- DIO2 (iodothyronine deiodinase 2): ExTRI2, NTNU Curated (2 up, 0 down); PMID 16728495
- DKK1 (dickkopf Wnt signaling pathway inhibitor 1): ExTRI2 (5 up, 3 down); PMID 28209618, 37991164, 28670369, 23056571, 38205555, 21562161, 22802946
- DLL1 (delta like canonical Notch ligand 1): ExTRI2 (2 up, 0 down); PMID 30042932, 16728475
- DLL4: ExTRI2 (5 up, 0 down); PMID 16939807, 26712946
- DLX5: ExTRI2; PMID 34824272
- DMBT1: ExTRI2 (3 up, 0 down); PMID 25545374, 24223725, 20824812
- DMD: ExTRI2; PMID 30619368
- DNM1L: ExTRI2; PMID 38184165
- DNM2: ExTRI2; PMID 32354746
- DNMT1: ExTRI2, TRRUST, NTNU Curated (23 up, 2 down); PMID 16861352, 21944426, 19887607, 23604529, 19339266, 28360411, 23198550, 24675762 and 18 more
- DNMT3A: ExTRI2 (2 up, 1 down); PMID 28676341, 30409182, 33526924, 30759395
- DNMT3B: ExTRI2 (6 up, 2 down); PMID 36638270, 28093267, 31771617, 32488308, 33526924, 26667266, 30540937
- DNMT3L: ExTRI2; PMID 22968989
- DOCK8 (dedicator of cytokinesis 8): ExTRI2; PMID 25428919
- DOT1L: ExTRI2; PMID 24816405
- DPPA3: ExTRI2; PMID 29510661
- DPYD: ExTRI2; PMID 33640964
- DUSP1: ExTRI2; PMID 29797567
- DUSP4: ExTRI2 (3 up, 0 down); PMID 31526568, 34254709
- E2F2: ExTRI2; PMID 25695744
- ECE1: ExTRI2, GEREDB, NTNU Curated (2 up, 0 down); PMID 11864780, 25469848
- ECEL1: ExTRI2, GEREDB, NTNU Curated (3 up, 0 down); PMID 18192274
- EDN1: ExTRI2 (3 up, 0 down); PMID 36453252, 36620869
- EDNRA: ExTRI2 (2 up, 0 down); PMID 36453252
- EDNRB: ExTRI2; PMID 26124113
- EED: ExTRI2, GEREDB, NTNU Curated (6 up, 0 down); PMID 18201968, 27622053
- EGF: ExTRI2 (3 up, 0 down); PMID 25504289, 25327561, 12628925
- EGFR: ExTRI2, TRRUST, NTNU Curated, DoRothEA_A (19 up, 3 down); PMID 21590492, 23504318, 18367518, 24694735, 27568040, 27051967, 28819180, 35535900 and 16 more
- EGR1: ExTRI2, Pavlidis2021 (6 up, 0 down); PMID 25012664, 24396070, 25613134, 36977660
- EHF: ExTRI2 (2 up, 0 down); PMID 34014591
- EHMT2: ExTRI2; PMID 31619200
- EIF2AK3: ExTRI2 (3 up, 0 down); PMID 37307935, 38218097
- EIF4EBP1: ExTRI2; PMID 32495998
- EIF5B (eukaryotic translation initiation factor 5B): TFactS; PMID 16293640
- EME1: ExTRI2, NTNU Curated (6 up, 0 down); PMID 18245483, 20516069, 37564211
- ENHO: ExTRI2 (3 up, 0 down); PMID 32636661
- ENO2: ExTRI2, GEREDB (5 up, 0 down); PMID 10639189, 15894558, 37935328, 27998796
